A KEGG ortholog group

Pathways:
  Ribosome biogenesis in eukaryotes (map03008)

Functional classification:
  KEGG Orthology (KO) > Brite Hierarchies > Protein families: genetic information processing > Ribosome biogenesis
  Ribosome biogenesis > Eukaryotic type > 90S particles > U3 small nucleolar RNA-associated proteins

Name of this ortholog: NET1-associated nuclear protein 1 (U3 small nucleolar RNA-associated protein 17)
KEGG ortholog K14552
Symbol: NAN1, UTP17, WDR75

Genes in model organisms:
  Homo sapiens (human): WDR75
  Mus musculus (house mouse): Wdr75
  Drosophila melanogaster (fruit fly): l(2)05287
  Saccharomyces cerevisiae (budding yeast): NAN1
  Arabidopsis thaliana (thale cress): AT2G18900, AT3G26480
  Rattus norvegicus (rat): Wdr75
  Danio rerio (zebrafish): wdr75
  Schizosaccharomyces pombe (fission yeast): nan1
  Oryza sativa japonica (Japanese rice): 4352760

References:
  Dragon F et al. A large nucleolar U3 ribonucleoprotein required for 18S ribosomal RNA biogenesis. Nature 417:967-70 (2002) doi:10.1038/nature00769
  Prieto JL and McStay B. Recruitment of factors linking transcription and processing of pre-rRNA to NOR chromatin is UBF-dependent and occurs independent of transcription in human cells. Genes Dev 21:2041-54 (2007) doi:10.1101/gad.436707
